Pathway figure: Immunotherapy With Checkpoint Inhibitors in FGFR-Altered Urothelial Carcinoma
Paper: Immunotherapy With Checkpoint Inhibitors in FGFR-Altered Urothelial Carcinoma. David J Benjamin, et al. Clin Med Insights Oncol. 2022;16:11795549221126252. PMC9520173, F1

Caption: FGF/FGFR signaling pathway. AKT indicates Ak strain transforming; FGFR, fibroblast growth factor receptor; MAPK, mitogen-activated protein kinase; PI3K, phosphoinositide 3-kinase.Source: Adapted from BioRender.com.License permits BioRender content to be sublicensed for use in Clinical Medicine Insights: Oncology.
